# non-reducing end beta-L-arabinopyranosidase
EC 3.2.1.88
Class: Hydrolases > Glycosylases > Glycosidases, i.e. enzymes that hydrolyse O- and S-glycosyl compounds
Systematic name: beta-L-arabinopyranoside non-reducing end beta-L-arabinopyranosidase
Also called: vicianosidase; beta-L-arabinosidase (ambiguous); beta-L-arabinoside arabinohydrolase (ambiguous)

Reaction:
Removal of a terminal beta-L-arabinopyranose residue from the non-reducing end of its substrate.

Reactions in KEGG:
beta-L-Arabinoside + H2O <=> Alcohol + L-Arabinose (R01760)

Comment:
The enzyme, which was characterized from dormant seeds of the plant Cajanus cajan (pigeon pea), has been shown to remove the terminal non-reducing beta-L-arabinopyranoside residue from the artificial substrate p-nitrophenyl-beta-L-arabinopyranose [1]. In the presence of methanol the enzyme demonstrates transglycosylase activity, transferring the arabinose moiety to methanol while retaining the anomeric configuration, generating 1-O-methyl-beta-L-arabinopyranose [2].

History:
EC 3.2.1.88 created 1976, modified 2013

References:
Dey PM. Beta-L-arabinosidase from Cajanus indicus: a new enzyme. Biochim Biophys Acta 302:393-8 (1973) PMID:4699248
Dey P M. Further characterization of beta-L-arabinosidase from Cajanus indicus. BiochimBiophys Acta 746:8-13 (1983)
